A KEGG ortholog group

[Pathways]
  Nucleocytoplasmic transport (map03013)
  mRNA surveillance pathway (map03015)
  Spliceosome (map03040)

[Functional classification]
  KEGG Orthology (KO) > Brite Hierarchies > Protein families: genetic information processing > Messenger RNA biogenesis
  KEGG Orthology (KO) > Brite Hierarchies > Protein families: genetic information processing > Spliceosome
  Messenger RNA biogenesis > Eukaryotic type > mRNA processing factors > 5' end processing > Cap binding complex
  Spliceosome > Common components > Common spliceosomal components > Cap binding complex

Name of this ortholog: nuclear cap-binding protein subunit 2
KEGG ortholog K12883
Symbol: NCBP2, CBP20

[Genes in model organisms]
  Homo sapiens (human): NCBP2, NCBP2L
  Mus musculus (house mouse): Ncbp2
  Drosophila melanogaster (fruit fly): Cbp20
  Caenorhabditis elegans (nematode): ncbp-2
  Saccharomyces cerevisiae (budding yeast): CBC2
  Arabidopsis thaliana (thale cress): CBP20
  Rattus norvegicus (rat): Ncbp2
  Danio rerio (zebrafish): ncbp2
  Schizosaccharomyces pombe (fission yeast): cbc2
  Oryza sativa japonica (Japanese rice): CBP20

[References]
  Dias SM et al. The molecular basis for the regulation of the cap-binding complex by the importins. Nat Struct Mol Biol 16:930-7 (2009) doi:10.1038/nsmb.1649
  Ishigaki Y et al. Evidence for a pioneer round of mRNA translation: mRNAs subject to nonsense-mediated decay in mammalian cells are bound by CBP80 and CBP20. Cell 106:607-17 (2001) doi:10.1016/S0092-8674(01)00475-5
